A glycan

## Properties
Mass: 1093
Composition: (Glc)5 (Ribf)2

Name of this glycan: (Glc)5 (Ribf)2
KEGG glycan G06279

## Cross-references
CCSD
GlyTouCan: G63832WS
JCGGDB: JCGG-STR012329
